Reaction: 5-Enolpyruvoyl-6-hydroxy-2-succinyl-cyclohex-3-ene-1-carboxylate <-> Pyruvate + 2-Succinyl-6-hydroxy-2,4-cyclohexadiene-1-carboxylate (SABIO-RK)
KEGG Reaction: R08166

Escherichia coli: 2-succinyl-6-hydroxy-2,4-cyclohexadiene-1-carboxylate synthase (EC 4.2.99.20), menH (P37355). Source: Identification and characterization of (1R,6R)-2-succinyl-6-hydroxy-2,4-cyclohexadiene-1-carboxylate synthase in the menaquinone biosynthesis of Escherichia coli (PMID 18284213).
  5-Enolpyruvoyl-6-hydroxy-2-succinyl-cyclohex-3-ene-1-carboxylate => 2-Succinyl-6-hydroxy-2,4-cyclohexadiene-1-carboxylate + Pyruvate; rate law Michaelis-Menten; recombinant; 37 °C; kcat/Km(5-Enolpyruvoyl-6-hydroxy-2-succinyl-cyclohex-3-ene-1-carboxylate) 2e+07 ± 1e+06 M^-1 s^-1, concentration(5-Enolpyruvoyl-6-hydroxy-2-succinyl-cyclohex-3-ene-1-carboxylate) 0 to 6e-05 M, Km(5-Enolpyruvoyl-6-hydroxy-2-succinyl-cyclohex-3-ene-1-carboxylate) 8.3e-06 ± 8e-07 M, kcat 167 ± 1 s^-1
  5-Enolpyruvoyl-6-hydroxy-2-succinyl-cyclohex-3-ene-1-carboxylate => 2-Succinyl-6-hydroxy-2,4-cyclohexadiene-1-carboxylate + Pyruvate; rate law Michaelis-Menten; recombinant; 25 °C; Km(5-Enolpyruvoyl-6-hydroxy-2-succinyl-cyclohex-3-ene-1-carboxylate) 1.01e-05 ± 8e-07 M, kcat/Km(5-Enolpyruvoyl-6-hydroxy-2-succinyl-cyclohex-3-ene-1-carboxylate) 1.4e+07 ± 5e+06 M^-1 s^-1, kcat 147 ± 9 s^-1
  5-Enolpyruvoyl-6-hydroxy-2-succinyl-cyclohex-3-ene-1-carboxylate => 2-Succinyl-6-hydroxy-2,4-cyclohexadiene-1-carboxylate + Pyruvate
  5-Enolpyruvoyl-6-hydroxy-2-succinyl-cyclohex-3-ene-1-carboxylate => Pyruvate + 2-Succinyl-6-hydroxy-2,4-cyclohexadiene-1-carboxylate